Candidate Homo sapiens genes, from OCR of the figure and alias matching: CDK2, CDC7, CDC45, CLSPN, ATRIP, ATR, H2AX, MCM3, MCM5, MCM4, MCM7, MCM6, MCM2
Candidate Mus musculus genes, from OCR of the figure and alias matching: Cdk2, Cdc7, Cdc45, Clspn, Atrip, Atr, H2ax, Mcm3, Mcm5, Mcm4, Mcm7, Mcm6, Mcm2

Caption: Model of CK2α-mediated regulation of cell cycle checkpoint response following induction of DNA replication stress. A Multiple replication factors contribute to regulate the DNA replication stress response preventing DNA damage and allowing completion of DNA replication. The slowing down or stalling of replication forks exposes ssDNA stretches which attract RPA whose function is to coat and stabilize these segments of DNA. It follows the recruitment of ATR–ATRIP complex which, in turn, phosphorylates CHK1 activating the checkpoint signalling. CLSPN interacts with CHK1 contributing to efficient ATR-mediated phosphorylation and activation of CHK1. We provide evidence showing that CK2α interacts with both CLSPN and CHK1 and stabilizes their association. The replisome is connected to DNA replication stress checkpoint machinery. Evidence shows that several protein kinases including Cdc7, CDK2 and ATR, phosphorylate various components of the MCM protein complex. In particular, ATM/ATR-dependent MCM phosphorylation primarily responds to replication stress. Besides CLSPN, efficient phosphorylation of CHK1 is mediated by other proteins including MCM7, RAD17, TopBP1 and the MRN complex. We found that CK2α interacts with MCM7 and CDC45 contributing to their assembly and localization on chromatin during normal cell cycle and upon induction of DNA replication stress, respectively. B We propose that CK2α plays a key role in maintaining the integrity of the replisome by stabilizing the association of specific replication factors and ensuring optimal activation of the ATR-CHK1 checkpoint pathway upon induction of replication stress. Down-regulation of CK2α leads to destabilization of the aforementioned complex formations which results in compromised DNA checkpoint response
Paper: Essential role of CK2α for the interaction and stability of replication fork factors during DNA synthesis and activation of the S-phase checkpoint. Barbara Guerra, et al. Cell Mol Life Sci. 2022;79(6):339. PMC9166893, F8
Pathway figure: Essential role of CK2A for the interaction and stability of replication fork factors during DNA synthesis and activation of the S-phase checkpoint
